Organism: Bacillus mycoides (strain KBAB4) (Bacillus weihenstephanensis)

Member: 1,4-alpha-glucan branching enzyme GlgB, gene glgB (BcerKBAB4_4710), UniProt A9VMV8, EC 2.4.1.18
  Transfers a segment of a (1->4)-alpha-D-glucan chain to a primary hydroxy group in a similar glucan chain.
  Evidence for the pathway: by sequence model
Member: Glucose-1-phosphate adenylyltransferase, gene glgC (BcerKBAB4_4709), UniProt A9VM89, EC 2.7.7.27
  alpha-D-glucose 1-phosphate + ATP + H(+) = ADP-alpha-D-glucose + diphosphate [RHEA:12120]
  Evidence for the pathway: by sequence model

Pathway: glycogen biosynthesis (glycan biosynthesis) in Bacillus mycoides (strain KBAB4) (Bacillus weihenstephanensis).
